Automatic matches of the figure's words to Homo sapiens gene names (unchecked): SHMT2, AAT1, CS, GCSH, PGK1, TAL2, SHMT1

Caption: Genes Involved in the Calvin Cycle and Photorespiration.(A) Schematic of the Calvin cycle and photorespiration pathway in C. reinhardtii (). Yellow boxes indicate genes involved in each reaction, and the red numbers in parentheses indicate the cluster in which each gene was found.(B) Summary of detailed information about each gene. C, cluster number (a “-” indicates the gene was not identified as DE in overall test and not assigned a cluster); S.E., significant effects, which are individual effects having a q-value <0.025 by the C/S impact test, where C is CO2 effect, S is strain effect, CS is CO2 and strain interaction effect, and “-” indicates the gene was not identified as DE in overall test so was not included in C/S impact test.
Paper: Transcriptome-Wide Changes in Chlamydomonas reinhardtii Gene Expression Regulated by Carbon Dioxide and the CO2-Concentrating Mechanism Regulator CIA5/CCM1. Wei Fang, et al. Plant Cell. 2012 May;24(5):1876-1893. PMC3442575, F4
Pathway figure: Genes Involved in the Calvin Cycle and Photorespiration.(A) Schematic of the Calvin cycle and photorespiration pathway in C
